Caption: De novo biosynthesis of sphingolipids is initiated in the ER, followed by transport of ceramide to the Golgi (vesicular or via CERT). In the Golgi, ceramide is used as precursor substrate for glycosphingolipid and sphingomyelin biosynthesis. Sphingomyelin is then transported to the cell membrane, where it can be hydrolyzed to ceramide (sphingomyelin cycle). In endosomes, ceramide can be hydrolyzed to sphingosine and is then recycled in the ER, which is mediated by the ‘salvage pathway’ (dashed arrows). Ceramide generated in the ER can be transported to the nucleus (via perinuclear ER cisternae) and the mitochondria (via mitochondrial-associated ER membrane). Ceramide can also be converted to C1P or S1P.C1P: Ceramide-1-phosphate; CERT: Ceramide transport protein; CK: Ceramide kinase; ER: Endoplasmic reticulum; S1P: Sphingosine-1-phosphate; SK: Sphingosine kinase; SMase: Sphingomyelinase; SMS: Sphingomyelin synthase; SPT: Serine palmitoyltransferase.
Paper: Ceramide signaling in cancer and stem cells. Erhard Bieberich. Future Lipidol. ;3(3):273-300. PMC2493052, F2
Pathway figure: Ceramide signaling in cancer and stem cells
